LldR regulon
Stenotrophomonas maltophilia K279a, RegPrecise 3

Biological process: Lactate utilization
Effector: L-lactate
Regulator family: GntR/Others
Regulator locus tag: Smlt2909
Regulog: LldR - Xanthomonadales
Regulator type: Transcription factor
Regulation mode: repressor
Size: 4 genes in 1 operons
Method: comparative genomics reconstruction; positions are relative to the first gene's start codon

Regulated operons:
- lldP-lldR-lldD-dld. Sites: AAATGGTCGGACCAATA at -178 (score 5.2); TATTGGTACGACCAATA at -81 (score 5.3). Genes: lldP (Smlt2910): L-lactate permease; lldR (Smlt2909): Lactate-responsive regulator LldR, GntR family; lldD (Smlt2908): L-lactate dehydrogenase (EC 1.1.2.3); dld (Smlt2907): D-lactate dehydrogenase.
